iMM904: Glycoprotein Metabolism
Organism: Saccharomyces cerevisiae S288C
7 reactions and 16 genes.

1. Dolichol kinase, EC 2.7.1.108
   CTP + Dolichol → CDP + Dolichol phosphate + H+  (cytosol)
   Genes: SEC59
   MetaNetX MNXR97706

2. Dolichyl phosphate D mannosyltransferase
   Dolichol phosphate [cytosol] + GDP-D-mannose [cytosol] → Dolichyl phosphate D mannose [endoplasmic reticulum] + GDP [cytosol]
   Genes: DPM1
   MetaNetX MNXR97745

3. Dolichyl phosphate mannose  protein mannosyltransferase  endoplasmic reticular
   Dolichyl phosphate D mannose → Dolichol phosphate + H+ + Mannan  (endoplasmic reticulum)
   Genes: (PMT1 and PMT2) or PMT3 or PMT4 or PMT5 or PMT6
   MetaNetX MNXR97727

4. Glycolipid 1 3 alpha D mannosyltransferase  Golgi apparatus, EC 2.4.1.132
   GDP-D-mannose + Beta D Mannosyldiacetylchitobiosyldiphosphodolichol → GDP + H+ + Alpha D mannosyl beta D mannosyl diacylchitobiosyldiphosphodolichol  (golgi apparatus)
   MetaNetX MNXR99780

5. Glycolipid 1 6 alpha D mannosyltransferase  Golgi apparatus
   GDP-D-mannose + Alpha D mannosyl beta D mannosyl diacylchitobiosyldiphosphodolichol → GDP + H+ + alpha D mannosyl 2 beta D mannosyl diacetylchitobiosyldiphosphodolichol  (golgi apparatus)
   MetaNetX MNXR99835

6. Glycolipid 1 2 alpha D mannosyltransferase  Golgi apparatus, EC 2.4.1.131
   GDP-D-mannose + alpha D mannosyl 2 beta D mannosyl diacetylchitobiosyldiphosphodolichol → GDP + H+ + alpha D mannosyl 3 beta D mannosyl diacetylchitodiphosphodolichol  (golgi apparatus)
   Genes: KRE2 or KTR1 or KTR2 or KTR3 or KTR4 or KTR5 or KTR6 or YUR1
   MetaNetX MNXR99770

7. Glycolipid 1 2 alpha D mannosyltransferase  Golgi apparatus, EC 2.4.1.131
   GDP-D-mannose + alpha D mannosyl 3 beta D mannosyl diacetylchitodiphosphodolichol → GDP + H+ + alpha D Mannosyl 4 beta D mannosyl diacetylchitobiosyldiphosphodolichol  (golgi apparatus)
   Genes: KRE2 or KTR1 or KTR2 or KTR3 or KTR4 or KTR5 or KTR6 or YUR1
   MetaNetX MNXR99774

Genes: SEC59, PMT1, PMT2, PMT3, PMT4, PMT5, PMT6, DPM1, KRE2, KTR1, KTR2, KTR3, KTR4, KTR5, KTR6, YUR1